L-arginine biosynthesis in Arthroderma otae (strain ATCC MYA-4605 / CBS 113480) (Microsporum canis)

Class: Amino-acid biosynthesis

Sub-pathway: L-ornithine and N-acetyl-L-glutamate from L-glutamate and N(2)-acetyl-L-ornithine (cyclic)
Step 1 of 1: Arginine biosynthesis bifunctional protein ArgJ, mitochondrial, gene MCYG_01725, UniProt C5FHS6, EC 2.3.1.35, 2.3.1.1
  N(2)-acetyl-L-ornithine + L-glutamate = N-acetyl-L-glutamate + L-ornithine [RHEA:15349]
  L-glutamate + acetyl-CoA = N-acetyl-L-glutamate + CoA + H(+) [RHEA:24292]
  Location: Mitochondrion matrix
  Function: Catalyzes two activities which are involved in the cyclic version of arginine biosynthesis: the synthesis of acetylglutamate from glutamate and acetyl-CoA, and of ornithine by transacetylation between acetylornithine and glutamate.
  Evidence for the pathway: by sequence model

Sub-pathway: N(2)-acetyl-L-ornithine from L-glutamate
Step 1 of 4: Arginine biosynthesis bifunctional protein ArgJ, mitochondrial, gene MCYG_01725, UniProt C5FHS6, EC 2.3.1.35, 2.3.1.1
  N(2)-acetyl-L-ornithine + L-glutamate = N-acetyl-L-glutamate + L-ornithine [RHEA:15349]
  L-glutamate + acetyl-CoA = N-acetyl-L-glutamate + CoA + H(+) [RHEA:24292]
  Location: Mitochondrion matrix
  Function: Catalyzes two activities which are involved in the cyclic version of arginine biosynthesis: the synthesis of acetylglutamate from glutamate and acetyl-CoA, and of ornithine by transacetylation between acetylornithine and glutamate.
  Evidence for the pathway: by sequence model
